A drug

## Properties
  Formula: C23H22F5N7O
  Exact mass: 507.1806
  Mol weight: 507.46

## Efficacy
  Anti-inflammatory, Janus kinase (JAK) inhibitor

## Targets
  JAK1

## Pathways of the targets
  PI3K-Akt signaling pathway (hsa04151)
  NOD-like receptor signaling pathway (hsa04621)
  JAK-STAT signaling pathway (hsa04630)

## Interactions
  DDI search

## Class
  Anti-inflammatory
  DG01985  Disease modifying anti-rheumatic drug (DMARD)
  DG02020  JAK inhibitor

Name of this drug: Povorcitinib (USAN/INN)
KEGG drug D12575

## Classification
  Drug groups > Anti-inflammatory > DG01985  Disease modifying anti-rheumatic drug (DMARD) > DG02020  JAK inhibitor > DG03264  Povorcitinib
  Target-based classification of drugs > Protein kinases > Non-receptor tyrosine kinases > JAK family > JAK1

## Comment
  Treatment of hidradenitis supperativa, vitiligo and prurigo nodularis
  Chemical structure group: DG03264

## Cross-references
  CAS: 1637677-22-5
  PubChem: 497620988
